Bordbar2011_TissueSpecific-Hepatocyte_MetabolicNetwork (BioModels MODEL1111070001): Tyrosine metabolism
Organism: Homo sapiens
14 reactions and 20 genes.

reaction | equation | compartment | EC | gene rule | PMID
thioredoxin reductase (NADPH) | H+ + NADPH + Oxidized thioredoxin <=> NADP+ + Reduced thioredoxin | cytoplasm | - | NM_182729.1 or NM_182743.1 or NM_001093771.1 or NM_182742.1 or NM_003330.2 | -
tyrosine transaminase | 2-Oxoglutarate + L-Tyrosine <=> 3-(4-Hydroxyphenyl)pyruvate + L-Glutamate | cytoplasm | 2.6.1.1, 2.6.1.5, 2.6.1.57 | NM_002079.1 | -
3-(4-hydroxyphenyl)pyruvate mitochondrial transport via proton symport | 3-(4-Hydroxyphenyl)pyruvate [cytoplasm] + H+ [cytoplasm] <=> 3-(4-Hydroxyphenyl)pyruvate [mitochondrion] + H+ [mitochondrion] | several | - | - | -
aspartate transaminase, mitochondrial | 2-Oxoglutarate + L-Tyrosine <=> 3-(4-Hydroxyphenyl)pyruvate + L-Glutamate | mitochondrion | - | NM_000353.1 or NM_002080.2 | -
4-hydroxyphenylpyruvate dioxygenase | 3-(4-Hydroxyphenyl)pyruvate + O2 => CO2 + Homogentisate | cytoplasm | - | NM_002150.2 | -
homogentisate 1,2-dioxygenase | Homogentisate + O2 => 4-Maleylacetoacetate + H+ | cytoplasm | - | NM_000187.2 | -
maleylacetoacetate isomerase | 4-Maleylacetoacetate => 4-Fumarylacetoacetate | cytoplasm | - | NM_001513.2 or NM_145871.1 or NM_145870.1 | -
fumarylacetoacetase | 4-Fumarylacetoacetate + H2O => Acetoacetate + Fumarate + H+ | cytoplasm | - | NM_000137.1 | -
tyrosine mitochondrial transport via proton symport | H+ [cytoplasm] + L-Tyrosine [cytoplasm] <=> H+ [mitochondrion] + L-Tyrosine [mitochondrion] | several | - | - | -
dihydropteridine reductase | 6,7-Dihydrobiopterin + H+ + NADH <=> NAD+ + Tetrahydrobiopterin | cytoplasm | - | NM_000320.1 | -
tyrosine 3-monooxygenase | O2 + Tetrahydrobiopterin + L-Tyrosine => 3,4-Dihydroxy-L-phenylalanine + 6,7-Dihydrobiopterin + H2O | cytoplasm | - | NM_000360.3 or NM_199292.2 or NM_199293.2 | -
S-Formylglutathione hydrolase | S-Formylglutathione + H2O => Formate + Reduced glutathione + H+ | cytoplasm | - | NM_001984.1 | -
S-(hydroxymethyl)glutathione synthase | Formaldehyde + Reduced glutathione <=> S-(Hydroxymethyl)glutathione | cytoplasm | - | - | -
S-(hydroxymethyl)glutathione dehydrogenase | S-(Hydroxymethyl)glutathione + NAD+ <=> S-Formylglutathione + H+ + NADH | cytoplasm | - | NM_000671.3 | -